# Ganglioside Gal-GD1b(t18:0)

SwissLipids class SLM:000758443.
Synonyms: alpha-D-galactosyl-(1->3)-beta-D-galactosyl-(1->3)-N-acetyl-beta-D-galactosaminyl-(1->4)-[N-acetyl-alpha-neuraminosyl-(2->8)-N-acetyl-alpha-neuraminosyl-(2->3)]-beta-D-galactosyl-(1->4)-beta-D-glucosyl-(1<->1')-ceramide(t18:0)(2-)
Parent class: alpha-D-galactosyl-(1->3)-beta-D-galactosyl-(1->3)-N-acetyl-beta-D-galactosaminyl-(1->4)-[N-acetyl-alpha-neuraminosyl-(2->8)-N-acetyl-alpha-neuraminosyl-(2->3)]-beta-D-galactosyl-(1->4)-beta-D-glucosyl-(11')-ceramide(2-) 
Formula: C73H123N4O45R
SMILES: [C@@]1(O[C@]([C@@H]([C@H](C1)O)NC(C)=O)([C@@H]([C@@H](CO)O)O)[H])(C([O-])=O)O[C@@H]([C@H]([C@@]2(O[C@](O[C@H]3[C@H]([C@H](O[C@H]([C@@H]3O)O[C@@H]4[C@H](O[C@@H](OC[C@@H]([C@@H]([C@@H](CCCCCCCCCCCCCC)O)O)NC(=O)*)[C@@H]([C@H]4O)O)CO)CO)O[C@H]5[C@@H]([C@H]([C@@H](O)[C@H](O5)CO)O[C@@H]6O[C@@H]([C@@H]([C@@H]([C@H]6O)O[C@H]7O[C@@H]([C@@H]([C@@H]([C@H]7O)O)O)CO)O)CO)NC(C)=O)(C[C@H](O)[C@H]2NC(=O)C)C([O-])=O)[H])O)CO
ChEBI: CHEBI:141779
Lipid structures in the class: 85